ent-cassa-12,15-diene synthase
Rhea reaction RHEA:25532

Enzyme classification: EC 4.2.3.28, ent-cassa-12,15-diene synthase
Equation: ent-copalyl diphosphate = ent-cassa-12,15-diene + diphosphate
Left side:
- ent-copalyl diphosphate [5β,9α,10α-labda-8(20),13-dien-15-yl diphosphate(3−)]: CHEBI:58553; formula C20H33O7P2, charge -3; SMILES C=C1CC[C@@H]2C(C)(C)CCC[C@@]2(C)[C@@H]1CC/C(C)=C/COP(=O)([O-])OP(=O)([O-])[O-]
Right side:
- ent-cassa-12,15-diene: CHEBI:50060; formula C20H32, charge 0; SMILES C=CC1=CC[C@@H]2[C@H](CC[C@@H]3C(C)(C)CCC[C@@]23C)[C@@H]1C
- diphosphate [diphosphate(3−)]: CHEBI:33019; formula HO7P2, charge -3; SMILES O=P([O-])([O-])OP(=O)([O-])O
Reaction SMILES (left to right): [H][C@]12CCC(=C)[C@@H](CC/C(C)=C/COP(=O)([O-])OP(=O)([O-])[O-])[C@]1(C)CCCC2(C)C>>[H][C@@]12CC=C(C=C)[C@@H](C)[C@@]1([H])CC[C@]1([H])C(C)(C)CCC[C@@]21C.O=P([O-])([O-])OP(=O)([O-])O
Status: approved, chemically balanced.
Gene Ontology function: GO:0034277 ent-cassa-12,15-diene synthase activity
Cross-references: MetaCyc RXN-4881; KEGG R09119

Enzymes curated in Swiss-Prot (2 proteins, 2 organisms):
- Oryza sativa subsp. indica (Rice): KSL7, Ent-cassa-12,15-diene synthase (Q00G37)
- Oryza sativa subsp. japonica (Rice): KSL7, Ent-cassa-12,15-diene synthase (Q0E088)

Literature: PMID:14675427
